# Cefdinir
KEGG drug group DG03053

## Class
* Antibacterial
* DG01710  beta-Lactam antibiotic
* DG01714  Cephalosporin skeleton group
* DG01488  Cephem
* DG01776  Third-generation cephalosporin
* DG01804  Oxyimino beta-lactam

## Members
* D00917  Cefdinir (JP18/USP/INN)  <JP/US>
* D11571  Cefdinir monohydrate  <US>

## Comment
* ATC code: J01DD15
